Tauroursodeoxycholic acid: more than just a neuroprotective bile conjugate
Tauroursodeoxycholic acid: more than just a neuroprotective bile conjugate. Lorenzo Romero-Ramírez, et al. Neural Regen Res. 2017 Jan;12(1):62-63. PMC5319238, F1

Proposed model for the effect of tauroursodeoxycholic acid (TUDCA) in the neuroinflammatory process.(A) Under homeostatic conditions, the blood-brain barrier (BBB) restricts the entry of circulating blood cells into the central nervous system (CNS) parenchyma. The low permeability to circulating blood substances and leukocytes and the basal concentration of anti-inflammatory mediators (such as transforming growth factor β (TGFβ)) in the CNS allow a resting-homeostatic state in CNS resident cells. (B) CNS neuroinflammation drives the activation of resident glial cells (such as microglia and astrocytes) and the secretion of inflammatory mediators (e.g., monocyte chemoattractant protein 1 (MCP-1)) that promote the infiltration of peripheral leukocytes into the injured parenchyma. Endothelial cells increase the expression of surface adhesion molecules (e.g., vascular cell adhesion molecule 1 (VCAM-1)). Both, reactive astrocytes and activated endothelium, increase the permeability of the BBB. Circulating leukocytes adhere to the activated endothelium and infiltrate into the CNS, perpetuating the inflammatory response by a direct interaction with neurons and glial cells. During early inflammation, the activation of matrix metalloproteases releases TGFβ from the extracellular matrix, increasing the activation of the TGFβ pathway and counterbalancing the pro-inflammatory response. (C) Under inflammatory conditions, TUDCA treatment increases the activation of the TGFβ pathway and the expression of TGFβ3 in neurons, microglia and endothelial cells. The activation of TGFβ pathway drives the deactivation of glial cells and the endothelium, leading to an anti-inflammatory microenvironment with reduced expression of vascular adhesion molecules (e.g., VCAM-1) and inflammatory mediators (e.g., MCP-1), and therefore to a reduced BBB permeability and leukocyte infiltration.

Possible Homo sapiens genes, matched automatically to the figure's text: TGFB3, CCL2, TGFB2, VCAM1, TGFB1
